Workflow integrating epidemiological, MR, and transcriptomic analyses to investigate overlap between RA and gout
Rheumatoid arthritis and gout: a rare combination or overlooked coexistence?. Shaowei Li, et al. Arthritis Res Ther. 2026 Jan 26;28(NA). PMC12918516, F1

Workflow integrating epidemiological, MR, and transcriptomic analyses to investigate overlap between RA and gout. The left panel shows NHANES-based prevalence analyses, PSM, regression models, and RCS analysis of the SUA–gout association. The middle panel depicts MR assumptions using genetic variants as IVs for RA and estimating effects on gout and SUA. The right panel illustrates transcriptomic and database analyses to identify shared pathways and hub genes. Abbreviations: BMI, Body Mass Index; CKD, Chronic Kidney Disease; CTD, Comparative Toxicogenomics Database; DEGs, Differentially Expressed Genes; GEO, Gene Expression Omnibus; GO, Gene Ontology; HUA, Hyperuricemia; IVs, Instrumental Variables; KEGG, Kyoto Encyclopedia of Genes and Genomes; MR, Mendelian Randomization; NHANES, National Health and Nutrition Examination Survey; OA, Osteoarthritis; OMIM, Online Mendelian Inheritance in Man; PPI, Protein–Protein Interaction; PSM, Propensity Score Matching; RA, Rheumatoid Arthritis; RCS, Restricted Cubic Spline; SNPs, Single-Nucleotide Polymorphisms; WGCNA, Weighted Gene Co-Expression Network Analysis

Candidate Homo sapiens genes, from OCR of the figure and alias matching: CTD, RSAD2, DDX60, IFIT3
